References for The ΦX174 Lysis Protein E (ΦX174-E or PhiX174-E) Family (TC 1.C.129)

Kwon, S.R., Y.J. Kang, D.J. Lee, E.H. Lee, Y.K. Nam, S.K. Kim, and K.H. Kim. (2009). Generation of Vibrio anguillarum ghost by coexpression of PhiX 174 lysis E gene and staphylococcal nuclease A gene. Mol Biotechnol 42: 154-159.
Mezhyrova, J., J. Martin, O. Peetz, V. Dötsch, N. Morgner, Y. Ma, and F. Bernhard. (2020). Membrane insertion mechanism and molecular assembly of the bacteriophage lysis toxin ΦX174-E. FEBS J. [Epub: Ahead of Print]
Tanaka, S. and W.M. Clemons, Jr. (2012). Minimal requirements for inhibition of MraY by lysis protein E from bacteriophage ΦX174. Mol. Microbiol. 85: 975-985.
Zheng, Y., D.K. Struck, C.A. Dankenbring, and R. Young. (2008). Evolutionary dominance of holin lysis systems derives from superior genetic malleability. Microbiology (Reading) 154: 1710-1718.